Regulated entity: PDIA3
Type: protein
Organism: Homo sapiens
Identifier: P30101
Protein name: Protein disulfide-isomerase A3

Curated causal relations that act on it:
1. LYN (Tyrosine-protein kinase Lyn) acts, with unknown effect, on PDIA3 by phosphorylation at Tyr467 (KKLNPKKyEGGRELS), Tyr454 (VRGFPTIyFSPANKK), Tyr445 (ANDVPSPyEVRGFPT).
  Evidence (PMID 8631326; in vitro): Lyn phosphorylates tyrosine residues Y444, Y453 and Y466 which are located in a highly acidic region of the protein at the C-terminus. Upon phosphorylation, p57 forms a complex with Lyn which can be immunoprecipitated with anti-Lyn IgG. The association which occurs between the phosphorylated substrate and the SH2 domain of the kinase is consistent with the suggested 'processive phosphorylation' model, which implies that a primary phosphorylation site of the substrate binds to the SH2 domain of the enzyme and triggers the phosphorylation at secondary site(s).